unm_tc4 (ZFIN:ZDB-GENE-070117-510)
GO-CAM causal activity model. Organism: Danio rerio.

Annotated activities:
- ZDB-GENE-070117-510 acts causally upstream of or within cartilage development [mutant phenotype: PMID 9007254]